An enzyme

Reaction
GlcMan9GlcNAc2-[protein] + H2O = Man8GlcNAc2-[protein] (isomer 8A1,2,3B1,2) + alpha-D-glucosyl-(1->3)-alpha-D-mannopyranose

Substrates
GlcMan9GlcNAc2-[protein]; H2O

Products
Man8GlcNAc2-[protein] (isomer 8A1,2,3B1,2); alpha-D-glucosyl-(1->3)-alpha-D-mannopyranose

Name of this enzyme: glycoprotein endo-alpha-1,2-mannosidase
EC 3.2.1.130
Class: Hydrolases > Glycosylases > Glycosidases, i.e. enzymes that hydrolyse O- and S-glycosyl compounds
Systematic name: glycoprotein glucosylmannohydrolase (configuration-retaining)
Also called: glucosylmannosidase; endo-alpha-D-mannosidase; endo-alpha-mannosidase; endomannosidase; glucosyl mannosidase; MANEA (gene name); glycoprotein glucosylmannohydrolase

Comment
The enzyme catalyses the hydrolysis of the terminal alpha-D-glucosyl-(1->3)-D-mannosyl unit from the GlcMan9(GlcNAc)2 oligosaccharide component of N-glucosylated proteins during their processing in the Golgi apparatus. The name for the isomer is based on a nomenclature proposed by Prien et al [7].

Orthologs
alpha-mannan endo-1,2-alpha-mannanase / glycoprotein endo-alpha-1,2-mannosidase (K21132)
glycoprotein endo-alpha-1,2-mannosidase (MANEA, K15538): human MANEA

History
EC 3.2.1.130 created 1990, modified 2017

References
Lubas WA and Spiro RG. Golgi endo-alpha-D-mannosidase from rat liver, a novel N-linked carbohydrate unit processing enzyme. J Biol Chem 262:3775-81 (1987) PMID:3818665
Tulsiani DR et al. Asparagine-linked glycoprotein biosynthesis in rat brain: identification of glucosidase I, glucosidase II, and and endomannosidase (glucosyl mannosidase). Arch Biochem Biophys 277:114-21 (1990) PMID:2407194
Hiraizumi S et al. Ligand affinity chromatographic purification of rat liver Golgi endomannosidase. J Biol Chem 269:4697-700 (1994) PMID:8106437
Spiro MJ et al. Molecular cloning and expression of rat liver endo-alpha-mannosidase, an N-linked oligosaccharide processing enzyme. J Biol Chem 272:29356-63 (1997) PMID:9361017
Hamilton SR et al. Intact {alpha}-1,2-endomannosidase is a typical type II membrane protein. Glycobiology 15:615-24 (2005) PMID:15677381
Hardt B et al. Human endo-alpha1,2-mannosidase is a Golgi-resident type II membrane protein. Biochimie 87:169-79 (2005) PMID:15760709
Prien JM et al. The high mannose glycans from bovine ribonuclease B isomer characterization by ion trap MS. J Am Soc Mass Spectrom 20:539-56 (2009) PMID:19181540
